# IL15RA
Type: protein
Organism: Homo sapiens
Identifier: Q13261
Protein name: Interleukin-15 receptor subunit alpha

Curated causal relations that act on it:
- IL15 (Interleukin-15) up-regulates IL15RA by binding.
  Evidence (PMID 17709786; Homo sapiens, muscle, skeletal muscle): Interleukin-15 specificity and high affinity binding are conferred by the IL-5-specific but nonsignaling IL-15R alpha subunit, which is structurally similar (but not homologous) to the alpha receptor subunit of IL-2
- SYK (Tyrosine-protein kinase SYK) up-regulates the activity of IL15RA by phosphorylation at Tyr227 (AVSLLACyLKSRQTP).
  Evidence (PMID 11714793; Homo sapiens, RAJI cell): Mutation of a defined region of the intracellular signaling portion of IL-15Ralpha (Tyr227) abrogates both the IL-15Ralpha/Syk association and IL-15Ralpha phosphorylation. Taken together, this suggests that Syk kinase physically and functionally associates with the IL-15Ralpha chain in B cells and that Syk plays a key role in mediating IL-15-induced signal transduction, thus accounting for the distinct functional consequences of IL-15 vs IL-2 binding to B cells